5-methyltetrahydropteroyltriglutamate--homocysteine S-methyltransferase
Rhea reaction RHEA:21196 (part 2 of 2)

- Listeria monocytogenes serotype 4b (strain F2365): metE, 5-methyltetrahydropteroyltriglutamate--homocysteine methyltransferase (Q71YY6; by sequence model)
- Listeria monocytogenes serovar 1/2a (strain ATCC BAA-679 / EGD-e): metE, 5-methyltetrahydropteroyltriglutamate--homocysteine methyltransferase (Q8Y6K3; by sequence model)
- Listeria welshimeri serovar 6b (strain ATCC 35897 / DSM 20650 / CCUG 15529 / CIP 8149 / NCTC 11857 / SLCC 5334 / V8): metE, 5-methyltetrahydropteroyltriglutamate--homocysteine methyltransferase (A0AJD5; by sequence model)
- Marinobacter nauticus (strain ATCC 700491 / DSM 11845 / VT8) (Marinobacter aquaeolei): metE, 5-methyltetrahydropteroyltriglutamate--homocysteine methyltransferase (A1TYT7; by sequence model)
- Mesembryanthemum crystallinum (Common ice plant) (Cryophytum crystallinum): METE, 5-methyltetrahydropteroyltriglutamate--homocysteine methyltransferase (P93263)
- Mesorhizobium japonicum (strain LMG 29417 / CECT 9101 / MAFF 303099) (Mesorhizobium loti (strain MAFF 303099)): metE, 5-methyltetrahydropteroyltriglutamate--homocysteine methyltransferase (Q98A73; by sequence model)
- Methylococcus capsulatus (strain ATCC 33009 / NCIMB 11132 / Bath): metE, 5-methyltetrahydropteroyltriglutamate--homocysteine methyltransferase (Q605M0; by sequence model)
- Mycobacterium avium (strain 104): metE, 5-methyltetrahydropteroyltriglutamate--homocysteine methyltransferase (A0QC69; by sequence model)
- Mycobacterium bovis (strain ATCC BAA-935 / AF2122/97): metE, 5-methyltetrahydropteroyltriglutamate--homocysteine methyltransferase (P65341; by sequence model)
- Mycobacterium bovis (strain BCG / Pasteur 1173P2): metE, 5-methyltetrahydropteroyltriglutamate--homocysteine methyltransferase (A1KHS4; by sequence model)
- Mycobacterium leprae (strain TN): metE, 5-methyltetrahydropteroyltriglutamate--homocysteine methyltransferase (O05564; by sequence model)
- Mycobacterium tuberculosis (strain ATCC 25177 / H37Ra): metE, 5-methyltetrahydropteroyltriglutamate--homocysteine methyltransferase (A5U1I0; by sequence model)
- Mycobacterium tuberculosis (strain ATCC 25618 / H37Rv): metE, 5-methyltetrahydropteroyltriglutamate--homocysteine methyltransferase (P9WK07; by sequence model)
- Mycobacterium tuberculosis (strain CDC 1551 / Oshkosh): metE, 5-methyltetrahydropteroyltriglutamate--homocysteine methyltransferase (P9WK06; by sequence model)
- Mycolicibacterium paratuberculosis (strain ATCC BAA-968 / K-10) (Mycobacterium paratuberculosis): metE, 5-methyltetrahydropteroyltriglutamate--homocysteine methyltransferase (Q73WJ9; by sequence model)
- Neisseria gonorrhoeae (strain ATCC 700825 / FA 1090): metE, 5-methyltetrahydropteroyltriglutamate--homocysteine methyltransferase (Q5F863; by sequence model)
- Neisseria meningitidis serogroup A / serotype 4A (strain DSM 15465 / Z2491): metE, 5-methyltetrahydropteroyltriglutamate--homocysteine methyltransferase (Q9JUT6; by sequence model)
- Neisseria meningitidis serogroup B (strain ATCC BAA-335 / MC58): metE, 5-methyltetrahydropteroyltriglutamate--homocysteine methyltransferase (Q9JZQ2; by sequence model)
- Neisseria meningitidis serogroup C (strain 053442): metE, 5-methyltetrahydropteroyltriglutamate--homocysteine methyltransferase (A9M4E3; by sequence model)
- Neisseria meningitidis serogroup C / serotype 2a (strain ATCC 700532 / DSM 15464 / FAM18): metE, 5-methyltetrahydropteroyltriglutamate--homocysteine methyltransferase (A1KTL3; by sequence model)
- Nitratidesulfovibrio vulgaris (strain ATCC 29579 / DSM 644 / CCUG 34227 / NCIMB 8303 / VKM B-1760 / Hildenborough) (Desulfovibrio vulgaris): metE, 5-methyltetrahydropteroyltriglutamate--homocysteine methyltransferase (Q725Q3; by sequence model)
- Nitratidesulfovibrio vulgaris (strain DSM 19637 / Miyazaki F) (Desulfovibrio vulgaris): metE, 5-methyltetrahydropteroyltriglutamate--homocysteine methyltransferase (B8DMM2; by sequence model)
- Nitrobacter winogradskyi (strain ATCC 25391 / DSM 10237 / CIP 104748 / NCIMB 11846 / Nb-255): metE, 5-methyltetrahydropteroyltriglutamate--homocysteine methyltransferase (Q3SNK1; by sequence model)
- Nitrosococcus oceani (strain ATCC 19707 / BCRC 17464 / JCM 30415 / NCIMB 11848 / C-107): metE, 5-methyltetrahydropteroyltriglutamate--homocysteine methyltransferase (Q3JAD5; by sequence model)
- Nitrosomonas europaea (strain ATCC 19718 / CIP 103999 / KCTC 2705 / NBRC 14298): metE, 5-methyltetrahydropteroyltriglutamate--homocysteine methyltransferase (Q82UP6; by sequence model)
- Oryza sativa subsp. japonica (Rice): Os12g0624000, 5-methyltetrahydropteroyltriglutamate--homocysteine methyltransferase 2 (Q2QLY4); Os12g0623900, 5-methyltetrahydropteroyltriglutamate--homocysteine methyltransferase 1 (Q2QLY5)
- Paraburkholderia phymatum (strain DSM 17167 / CIP 108236 / LMG 21445 / STM815) (Burkholderia phymatum): metE, 5-methyltetrahydropteroyltriglutamate--homocysteine methyltransferase (B2JNZ4; by sequence model)
- Paraburkholderia phytofirmans (strain DSM 17436 / LMG 22146 / PsJN) (Burkholderia phytofirmans): metE, 5-methyltetrahydropteroyltriglutamate--homocysteine methyltransferase (B2TBS1; by sequence model)
- Paraburkholderia xenovorans (strain LB400): metE, 5-methyltetrahydropteroyltriglutamate--homocysteine methyltransferase (Q13MI3; by sequence model)
- Parvibaculum lavamentivorans (strain DS-1 / DSM 13023 / NCIMB 13966): metE, 5-methyltetrahydropteroyltriglutamate--homocysteine methyltransferase (A7HQP6; by sequence model)
- Pasteurella multocida (strain Pm70): metE, 5-methyltetrahydropteroyltriglutamate--homocysteine methyltransferase (P57843; by sequence model)
- Pectobacterium atrosepticum (strain SCRI 1043 / ATCC BAA-672) (Erwinia carotovora subsp. atroseptica): metE, 5-methyltetrahydropteroyltriglutamate--homocysteine methyltransferase (Q6DAS2; by sequence model)
- Photobacterium profundum (strain SS9): metE, 5-methyltetrahydropteroyltriglutamate--homocysteine methyltransferase (Q6LSD6; by sequence model)
- Photorhabdus laumondii subsp. laumondii (strain DSM 15139 / CIP 105565 / TT01) (Photorhabdus luminescens subsp. laumondii): metE, 5-methyltetrahydropteroyltriglutamate--homocysteine methyltransferase (Q7MZ74; by sequence model)
- Populus euphratica (Euphrates poplar): 5-methyltetrahydropteroyltriglutamate--homocysteine methyltransferase (P84542; by similarity)
- Proteus mirabilis (strain HI4320): metE, 5-methyltetrahydropteroyltriglutamate--homocysteine methyltransferase (B4EWC2; by sequence model)
- Pseudomonas aeruginosa (strain ATCC 15692 / DSM 22644 / CIP 104116 / JCM 14847 / LMG 12228 / 1C / PRS 101 / PAO1): metE, 5-methyltetrahydropteroyltriglutamate--homocysteine methyltransferase (P57703; by sequence model)
- Pseudomonas aeruginosa (strain LESB58): metE, 5-methyltetrahydropteroyltriglutamate--homocysteine methyltransferase (B7VAU6; by sequence model)
- Pseudomonas aeruginosa (strain UCBPP-PA14): metE, 5-methyltetrahydropteroyltriglutamate--homocysteine methyltransferase (Q02L76; by sequence model)
- Pseudomonas entomophila (strain DSM 28517 / CCUG 61470 / CECT 7985 / L48): metE, 5-methyltetrahydropteroyltriglutamate--homocysteine methyltransferase (Q1I4X3; by sequence model)
- Pseudomonas fluorescens (strain ATCC BAA-477 / NRRL B-23932 / Pf-5): metE, 5-methyltetrahydropteroyltriglutamate--homocysteine methyltransferase (Q4KE22; by sequence model)
- Pseudomonas paraeruginosa (strain DSM 24068 / PA7) (Pseudomonas aeruginosa (strain PA7)): metE, 5-methyltetrahydropteroyltriglutamate--homocysteine methyltransferase (A6V1K5; by sequence model)
- Pseudomonas putida (strain W619): metE, 5-methyltetrahydropteroyltriglutamate--homocysteine methyltransferase (B1J2V4; by sequence model)
- Pseudomonas syringae pv. tomato (strain ATCC BAA-871 / DC3000): metE, 5-methyltetrahydropteroyltriglutamate--homocysteine methyltransferase (Q87XJ9; by sequence model)
- Pseudotsuga menziesii (Douglas-fir) (Abies menziesii): 5-methyltetrahydropteroyltriglutamate--homocysteine methyltransferase (P85918; by similarity)
- Psychromonas ingrahamii (strain DSM 17664 / CCUG 51855 / 37): metE, 5-methyltetrahydropteroyltriglutamate--homocysteine methyltransferase (A1T007; by sequence model)
- Ralstonia nicotianae (strain ATCC BAA-1114 / GMI1000) (Ralstonia solanacearum): metE, 5-methyltetrahydropteroyltriglutamate--homocysteine methyltransferase (Q8XS05; by sequence model)
- Ralstonia pickettii (strain 12J): metE, 5-methyltetrahydropteroyltriglutamate--homocysteine methyltransferase (B2UJ81; by sequence model)
- Rhodococcus jostii (strain RHA1): metE, 5-methyltetrahydropteroyltriglutamate--homocysteine methyltransferase (Q0S6X7; by sequence model)
- Rhodopseudomonas palustris (strain ATCC BAA-98 / CGA009): metE, 5-methyltetrahydropteroyltriglutamate--homocysteine methyltransferase (Q6N765; by sequence model)
- Rhodopseudomonas palustris (strain TIE-1): metE, 5-methyltetrahydropteroyltriglutamate--homocysteine methyltransferase (B3QGC4; by sequence model)
- Ruthia magnifica subsp. Calyptogena magnifica: metE, 5-methyltetrahydropteroyltriglutamate--homocysteine methyltransferase (A1AXN4; by sequence model)
- Saccharomyces cerevisiae (strain ATCC 204508 / S288c) (Baker's yeast): MET6, 5-methyltetrahydropteroyltriglutamate--homocysteine methyltransferase (P05694)
- Saccharophagus degradans (strain 2-40 / ATCC 43961 / DSM 17024): metE, 5-methyltetrahydropteroyltriglutamate--homocysteine methyltransferase (Q21N29; by sequence model)
- Salinibacter ruber (strain DSM 13855 / M31): metE, 5-methyltetrahydropteroyltriglutamate--homocysteine methyltransferase (Q2S338; by sequence model)
- Salmonella agona (strain SL483): metE, 5-methyltetrahydropteroyltriglutamate--homocysteine methyltransferase (B5EZU1; by sequence model)
- Salmonella arizonae (strain ATCC BAA-731 / CDC346-86 / RSK2980): metE, 5-methyltetrahydropteroyltriglutamate--homocysteine methyltransferase (A9MIY8; by sequence model)
- Salmonella choleraesuis (strain SC-B67): metE, 5-methyltetrahydropteroyltriglutamate--homocysteine methyltransferase (Q57HP2; by sequence model)
- Salmonella dublin (strain CT_02021853): metE, 5-methyltetrahydropteroyltriglutamate--homocysteine methyltransferase (B5FNW1; by sequence model)
- Salmonella enteritidis PT4 (strain P125109): metE, 5-methyltetrahydropteroyltriglutamate--homocysteine methyltransferase (B5QW68; by sequence model)
- Salmonella gallinarum (strain 287/91 / NCTC 13346): metE, 5-methyltetrahydropteroyltriglutamate--homocysteine methyltransferase (B5RFN3; by sequence model)
- Salmonella heidelberg (strain SL476): metE, 5-methyltetrahydropteroyltriglutamate--homocysteine methyltransferase (B4TBQ7; by sequence model)
- Salmonella newport (strain SL254): metE, 5-methyltetrahydropteroyltriglutamate--homocysteine methyltransferase (B4SZ67; by sequence model)
- Salmonella paratyphi A (strain AKU_12601): metE, 5-methyltetrahydropteroyltriglutamate--homocysteine methyltransferase (B5BIX4; by sequence model)
- Salmonella paratyphi A (strain ATCC 9150 / SARB42): metE, 5-methyltetrahydropteroyltriglutamate--homocysteine methyltransferase (Q5PKP9; by sequence model)
- Salmonella paratyphi B (strain ATCC BAA-1250 / SPB7): metE, 5-methyltetrahydropteroyltriglutamate--homocysteine methyltransferase (A9MY90; by sequence model)
- Salmonella schwarzengrund (strain CVM19633): metE, 5-methyltetrahydropteroyltriglutamate--homocysteine methyltransferase (B4TNX3; by sequence model)
- Salmonella typhi: metE, 5-methyltetrahydropteroyltriglutamate--homocysteine methyltransferase (Q8Z3B6; by sequence model)
- Salmonella typhimurium (strain LT2 / SGSC1412 / ATCC 700720): metE, 5-methyltetrahydropteroyltriglutamate--homocysteine methyltransferase (Q9L6N1; by sequence model)
- Salsola kali (Prickly saltwort) (Kali turgidum): 5-methyltetrahydropteroyltriglutamate--homocysteine methyltransferase (C1KEU0; by similarity)
- Schizosaccharomyces pombe (strain 972 / ATCC 24843) (Fission yeast): met26, Probable 5-methyltetrahydropteroyltriglutamate--homocysteine methyltransferase (Q9UT19; physiological direction left-to-right; curator inference; PMID:16436428)
- Serratia proteamaculans (strain 568): metE, 5-methyltetrahydropteroyltriglutamate--homocysteine methyltransferase (A8G8B2; by sequence model)
- Shewanella oneidensis (strain ATCC 700550 / JCM 31522 / CIP 106686 / LMG 19005 / NCIMB 14063 / MR-1): metE, 5-methyltetrahydropteroyltriglutamate--homocysteine methyltransferase (Q8EIM0; by sequence model)
- Shigella boydii serotype 18 (strain CDC 3083-94 / BS512): metE, 5-methyltetrahydropteroyltriglutamate--homocysteine methyltransferase (B2TVH5; by sequence model)
- Shigella boydii serotype 4 (strain Sb227): metE, 5-methyltetrahydropteroyltriglutamate--homocysteine methyltransferase (Q31UF9; by sequence model)
- Shigella dysenteriae serotype 1 (strain Sd197): metE, 5-methyltetrahydropteroyltriglutamate--homocysteine methyltransferase (Q32A07; by sequence model)
- Shigella flexneri: metE, 5-methyltetrahydropteroyltriglutamate--homocysteine methyltransferase (Q83IW0; by sequence model)
- Shigella flexneri serotype 5b (strain 8401): metE, 5-methyltetrahydropteroyltriglutamate--homocysteine methyltransferase (Q0SZ21; by sequence model)
- Shigella sonnei (strain Ss046): metE, 5-methyltetrahydropteroyltriglutamate--homocysteine methyltransferase (Q3YVD7; by sequence model)
- Sodalis glossinidius (strain morsitans): metE, 5-methyltetrahydropteroyltriglutamate--homocysteine methyltransferase (Q2NWV8; by sequence model)
- Staphylococcus aureus (strain COL): metE, 5-methyltetrahydropteroyltriglutamate--homocysteine methyltransferase (Q5HIT8; by sequence model)
- Staphylococcus aureus (strain JH1): metE, 5-methyltetrahydropteroyltriglutamate--homocysteine methyltransferase (A6TYK8; by sequence model)
- Staphylococcus aureus (strain JH9): metE, 5-methyltetrahydropteroyltriglutamate--homocysteine methyltransferase (A5IPT7; by sequence model)
- Staphylococcus aureus (strain MRSA252): metE, 5-methyltetrahydropteroyltriglutamate--homocysteine methyltransferase (Q6GJW2; by sequence model)
- Staphylococcus aureus (strain MSSA476): metE, 5-methyltetrahydropteroyltriglutamate--homocysteine methyltransferase (Q6GCB6; by sequence model)
- Staphylococcus aureus (strain MW2): metE, 5-methyltetrahydropteroyltriglutamate--homocysteine methyltransferase (Q8NY94; by sequence model)
- Staphylococcus aureus (strain Mu3 / ATCC 700698): metE, 5-methyltetrahydropteroyltriglutamate--homocysteine methyltransferase (A7WY46; by sequence model)
- Staphylococcus aureus (strain Mu50 / ATCC 700699): metE, 5-methyltetrahydropteroyltriglutamate--homocysteine methyltransferase (P65342; by sequence model)
- Staphylococcus aureus (strain N315): metE, 5-methyltetrahydropteroyltriglutamate--homocysteine methyltransferase (P65343; by sequence model)
- Staphylococcus aureus (strain NCTC 8325 / PS 47): metE, 5-methyltetrahydropteroyltriglutamate--homocysteine methyltransferase (Q2G122; by sequence model)
- Staphylococcus aureus (strain Newman): metE, 5-methyltetrahydropteroyltriglutamate--homocysteine methyltransferase (A6QE38; by sequence model)
- Staphylococcus aureus (strain USA300 / TCH1516): metE, 5-methyltetrahydropteroyltriglutamate--homocysteine methyltransferase (A8YZI1; by sequence model)
- Staphylococcus aureus (strain USA300): metE, 5-methyltetrahydropteroyltriglutamate--homocysteine methyltransferase (Q2FJQ7; by sequence model)
- Staphylococcus aureus (strain bovine RF122 / ET3-1): metE, 5-methyltetrahydropteroyltriglutamate--homocysteine methyltransferase (Q2YVH7; by sequence model)
- Staphylococcus epidermidis (strain ATCC 12228 / FDA PCI 1200): metE, 5-methyltetrahydropteroyltriglutamate--homocysteine methyltransferase (Q8CMP5; by sequence model)
- Staphylococcus epidermidis (strain ATCC 35984 / DSM 28319 / BCRC 17069 / CCUG 31568 / BM 3577 / RP62A): metE, 5-methyltetrahydropteroyltriglutamate--homocysteine methyltransferase (Q5HS05; by sequence model)
- Staphylococcus haemolyticus (strain JCSC1435): metE, 5-methyltetrahydropteroyltriglutamate--homocysteine methyltransferase (Q4L330; by sequence model)
- Streptococcus agalactiae serotype III (strain NEM316): metE, 5-methyltetrahydropteroyltriglutamate--homocysteine methyltransferase (P65344; by sequence model)
- Streptococcus agalactiae serotype Ia (strain ATCC 27591 / A909 / CDC SS700): metE, 5-methyltetrahydropteroyltriglutamate--homocysteine methyltransferase (Q3JYS3; by sequence model)
- Streptococcus agalactiae serotype V (strain ATCC BAA-611 / 2603 V/R): metE, 5-methyltetrahydropteroyltriglutamate--homocysteine methyltransferase (P65345; by sequence model)
- Streptococcus gordonii (strain Challis / ATCC 35105 / BCRC 15272 / CH1 / DL1 / V288): metE, 5-methyltetrahydropteroyltriglutamate--homocysteine methyltransferase (A8AV19; by sequence model)
- Streptococcus pneumoniae (strain ATCC BAA-255 / R6): metE, 5-methyltetrahydropteroyltriglutamate--homocysteine methyltransferase (Q8DQT2; by sequence model)
- Streptococcus pneumoniae (strain Hungary19A-6): metE, 5-methyltetrahydropteroyltriglutamate--homocysteine methyltransferase (B1IAA7; by sequence model)
- Streptococcus pneumoniae serotype 19F (strain G54): metE, 5-methyltetrahydropteroyltriglutamate--homocysteine methyltransferase (B5E298; by sequence model)
- Streptococcus pneumoniae serotype 2 (strain D39 / NCTC 7466): metE, 5-methyltetrahydropteroyltriglutamate--homocysteine methyltransferase (Q04LT6; by sequence model)
- Streptococcus pneumoniae serotype 4 (strain ATCC BAA-334 / TIGR4): metE, 5-methyltetrahydropteroyltriglutamate--homocysteine methyltransferase (Q97S31; by sequence model)
- Streptococcus sanguinis (strain SK36): metE, 5-methyltetrahydropteroyltriglutamate--homocysteine methyltransferase (A3CL11; by sequence model)
- Streptococcus suis (strain 05ZYH33): metE, 5-methyltetrahydropteroyltriglutamate--homocysteine methyltransferase (A4VXA1; by sequence model)
- Streptococcus thermophilus (strain ATCC BAA-491 / LMD-9): metE, 5-methyltetrahydropteroyltriglutamate--homocysteine methyltransferase (Q03L46; by sequence model)
- Streptomyces avermitilis (strain ATCC 31267 / DSM 46492 / JCM 5070 / NBRC 14893 / NCIMB 12804 / NRRL 8165 / MA-4680): metE, 5-methyltetrahydropteroyltriglutamate--homocysteine methyltransferase (Q82LG4; by sequence model)
- Streptomyces coelicolor (strain ATCC BAA-471 / A3(2) / M145): metE, 5-methyltetrahydropteroyltriglutamate--homocysteine methyltransferase (Q93J59; by sequence model)
- Streptomyces griseus subsp. griseus (strain JCM 4626 / CBS 651.72 / NBRC 13350 / KCC S-0626 / ISP 5235): metE, 5-methyltetrahydropteroyltriglutamate--homocysteine methyltransferase (B1VV57; by sequence model)
- Stutzerimonas stutzeri (strain A1501) (Pseudomonas stutzeri): metE, 5-methyltetrahydropteroyltriglutamate--homocysteine methyltransferase (A4VNE5; by sequence model)
- Synechococcus sp. (strain JA-2-3B'a(2-13)) (Cyanobacteria bacterium Yellowstone B-Prime): metE, 5-methyltetrahydropteroyltriglutamate--homocysteine methyltransferase (Q2JKE8; by sequence model)
- Syntrophotalea carbinolica (strain DSM 2380 / NBRC 103641 / GraBd1) (Pelobacter carbinolicus): metE, 5-methyltetrahydropteroyltriglutamate--homocysteine methyltransferase (Q3A7E2; by sequence model)
- Thermodesulfovibrio yellowstonii (strain ATCC 51303 / DSM 11347 / YP87): metE, 5-methyltetrahydropteroyltriglutamate--homocysteine methyltransferase (B5YJD3; by sequence model)
- Thermosynechococcus vestitus (strain NIES-2133 / IAM M-273 / BP-1): metE, 5-methyltetrahydropteroyltriglutamate--homocysteine methyltransferase (Q8DJY0; by sequence model)
- Thermotoga maritima (strain ATCC 43589 / DSM 3109 / JCM 10099 / NBRC 100826 / MSB8): metE, 5-methyltetrahydropteroyltriglutamate--homocysteine methyltransferase (Q9X112; by sequence model)
- Thermotoga petrophila (strain ATCC BAA-488 / DSM 13995 / JCM 10881 / RKU-1): metE, 5-methyltetrahydropteroyltriglutamate--homocysteine methyltransferase (A5IMS4; by sequence model)
- Thermotoga sp. (strain RQ2): metE, 5-methyltetrahydropteroyltriglutamate--homocysteine methyltransferase (B1LC63; by sequence model)
- Thiobacillus denitrificans (strain ATCC 25259 / T1): metE, 5-methyltetrahydropteroyltriglutamate--homocysteine methyltransferase (Q3SGL1; by sequence model)
- Trichodesmium erythraeum (strain IMS101): metE, 5-methyltetrahydropteroyltriglutamate--homocysteine methyltransferase (Q117R7; by sequence model)
- Vibrio campbellii (strain ATCC BAA-1116): metE, 5-methyltetrahydropteroyltriglutamate--homocysteine methyltransferase (A7MRX1; by sequence model)
- Vibrio cholerae serotype O1 (strain ATCC 39315 / El Tor Inaba N16961): metE, 5-methyltetrahydropteroyltriglutamate--homocysteine methyltransferase (Q9KRD8; by sequence model)
- Vibrio harveyi (Beneckea harveyi): metE, 5-methyltetrahydropteroyltriglutamate--homocysteine methyltransferase (Q8KRG6; by sequence model)
- Vibrio parahaemolyticus serotype O3:K6 (strain RIMD 2210633): metE, 5-methyltetrahydropteroyltriglutamate--homocysteine methyltransferase (Q87NA1; by sequence model)
- Vibrio vulnificus (strain CMCP6): metE, 5-methyltetrahydropteroyltriglutamate--homocysteine methyltransferase (Q8CWK1; by sequence model)
- Vibrio vulnificus (strain YJ016): metE, 5-methyltetrahydropteroyltriglutamate--homocysteine methyltransferase (Q7MJM6; by sequence model)
- Xylella fastidiosa (strain 9a5c): metE, 5-methyltetrahydropteroyltriglutamate--homocysteine methyltransferase (Q9PB72; by sequence model)
- Xylella fastidiosa (strain M12): metE, 5-methyltetrahydropteroyltriglutamate--homocysteine methyltransferase (B0U3F5; by sequence model)
- Xylella fastidiosa (strain M23): metE, 5-methyltetrahydropteroyltriglutamate--homocysteine methyltransferase (B2I621; by sequence model)
- Xylella fastidiosa (strain Temecula1 / ATCC 700964): metE, 5-methyltetrahydropteroyltriglutamate--homocysteine methyltransferase (Q87BY8; by sequence model)
- Yersinia enterocolitica serotype O:8 / biotype 1B (strain NCTC 13174 / 8081): metE, 5-methyltetrahydropteroyltriglutamate--homocysteine methyltransferase (A1JIE5; by sequence model)
- Yersinia pestis: metE, 5-methyltetrahydropteroyltriglutamate--homocysteine methyltransferase (Q8ZAL3; by sequence model)
- Yersinia pestis (strain Pestoides F): metE, 5-methyltetrahydropteroyltriglutamate--homocysteine methyltransferase (A4TR46; by sequence model)
- Yersinia pestis bv. Antiqua (strain Antiqua): metE, 5-methyltetrahydropteroyltriglutamate--homocysteine methyltransferase (Q1CBG7; by sequence model)
- Yersinia pestis bv. Antiqua (strain Nepal516): metE, 5-methyltetrahydropteroyltriglutamate--homocysteine methyltransferase (Q1CNC1; by sequence model)
- Yersinia pseudotuberculosis serotype I (strain IP32953): metE, 5-methyltetrahydropteroyltriglutamate--homocysteine methyltransferase (Q66FT7; by sequence model)
- Yersinia pseudotuberculosis serotype O:1b (strain IP 31758): metE, 5-methyltetrahydropteroyltriglutamate--homocysteine methyltransferase (A7FDD3; by sequence model)

Literature: PMID:4904482, PMID:5319972, PMID:7601135, PMID:8823155
